Type: protein
Organism: Homo sapiens

Curated causal relations that act on it:
- NHLH2 (Helix-loop-helix protein 2) increases the expression of [this protein] by transcriptional regulation (indirect).
  Evidence (PMID 22169038; Mus musculus, brain): SIRT1 deacetylates the brain-specific helix-loop-helix transcription factor NHLH2 on lysine 49 to increase its activation of the MAO-A promoter
- Phenelzine (chemical) down-regulates the activity of [this protein] by chemical inhibition.
  Evidence (PMID 18426226; in vitro): Phenylethylhydrazine stoichiometrically reduces the covalent FAD moieties of MAO A and of MAO B. Molecular oxygen is required for the inhibition reactions, and the level of O2 consumption for phenylethylhydrazine is 6-7-fold higher with either MAO A or MAO B than for the corresponding reactions with benzylhydrazine or phenylhydrazine.
- moclobemide (chemical) down-regulates the activity of [this protein] by chemical inhibition.
  Evidence (PMID 21680183; in vitro): Twenty-two pyrazoline derivatives were synthesized and tested for their human MAO (hMAO) inhibitory activity. Twelve molecules with unsubstituted ring A and substituted ring C (5–16) were found to be potent inhibitors of hMAO-A isoform with SIMAO-A in the order 103 and 104.

Regulated entity: MAOA
Identifier: P21397
Protein name: Amine oxidase [flavin-containing] A